Pathway figure: Role of the pentose phosphate pathway (PPP) in cellular defense and DNA synthesis
Paper: Proliferating tumor cells mimick glucose metabolism of mature human erythrocytes. Mehrdad Ghashghaeinia, et al. Cell Cycle. 2019;18(12):1316-1334. PMC6592250, F8

Caption: Role of the pentose phosphate pathway (PPP) in cellular defense and DNA synthesis. (a) In the oxidative branch of the PPP (ox-PPP), glucose 6-phosphate (G6P) is converted in three consecutive reactions into ribulose 5-phosphate (Ru5P), simultaneously yielding two NADPH molecules. (b) Linkage of glutathione (GSH) cycle to NADPH producing PPP provides cellular defense mechanisms against oxidative stress by glutathione reductase (GR) and -peroxidase dependent (GPx) detoxification of lipid peroxides (ROOHs) and hydrogen peroxide (H2O2). (c) In the non-oxidative branch of the PPP (non-ox-PPP), the isomerizing system interconverts Ru5P to xylulose-5-phosphate (X5P) and R5P. In the sugar rearrangement system transketolase (TK) which transfers two carbon units and transaldolase (TA), which transfers three carbon units, convert X5P and R5P into the glycolytic intermediates fructose-6-phosphate (F6P), and glyceraldehyde-3-phosphate (GAP). (d) The generated NADPH molecules are also required for and consumed during nucleotides biosynthesis. NADPH links PPP with the electron transmitting systems namely, GSH-glutaredoxin(Grx) and thioredoxin (Trx). The oxidation of NADPH channels its hydride ion (H −) to these hydrogen carrier systems which serve as electron (H −) donors. R5P conversion to phosphoribosyl pyrophosphate (PRPP), as well as purine serve as the backbone for ribonucleotides synthesis. Reduction of ribonucleotide diphosphate (rNDP) to deoxynucleotide diphosphate (dNDP) and its phosphorylation by nucleotide diphosphate kinase (NDK) is an absolute prerequisite for DNA synthesis.
